chrysene
Peromyscus maniculatus, Comparative Toxicogenomics Database, MeSH C031180

Chrysene results in increased expression of protein:
- CYP1A1 (PMID 17934950)
